MIEF2 (Homo sapiens): relations recorded in Comparative Toxicogenomics Database

MIEF2 is affected by Glucose [PMID 33962019]; benzo[a]pyrene [PMID 20106945]; cisplatin [PMID 27392435]; copper(II) sulfate [PMID 19549813]; cyclosporin A [PMID 25562108]; desferrioxamine B [PMID 33962019]; diazinon [PMID 22964155]; hydrogen peroxide [PMID 20044591]; leflunomide [PMID 28988120, 29427785]; melatonin [PMID 33962019]; sunitinib [PMID 31533062]; urethane [PMID 28818685]; valproic acid [PMID 28001369, 29154799].